Type: protein
Organism: Homo sapiens

Curated causal relations that act on it:
1. LRRK2 (Leucine-rich repeat serine/threonine-protein kinase 2) up-regulates the activity of [this protein] by phosphorylation at Thr71 (IAGQERFtSMTRLYY), Ser72 (AGQERFTsMTRLYYR).
  Evidence (PMID 29212815; Homo sapiens): In an attempt to mimic phosphorylation of [this protein] by LRRK2, we mutated the phosphorylation sites to Glu and observed that the [this protein][T71E,S72E] mutant failed to activate LRRK2 (Fig  xref B). To test whether phosphorylation of [this protein] at Thr71 and Ser72 by LRRK2 was required for activation of LRRK2, we mutated these sites both to Ala.

Regulated entity: RAB29
Identifier: O14966
Protein name: Ras-related protein Rab-29